3-Hydroxykynurenamine (cpd03347) in ModelSEED biochemistry

formula C9H13N2O2, charge 1, mass 181.0; SMILES Nc1c(O)cccc1C(=O)CC[NH3+]; InChIKey ODOPEICAGBYCFH-UHFFFAOYSA-O

KEGG C05636; BiGG 3hxkynam

Formed in:
- H+ + 3-Hydroxy-L-kynurenine => CO2 + 3-Hydroxykynurenamine (rxn02913, EC 4.1.1.-)
Consumed in:
- O2 + 3-Hydroxykynurenamine => NH3 + H2O2 + Quinoline-4,8-diol (rxn03358, EC 1.4.3.4)